spliceosomal assembly
Signed pathway graph from BioCarta. Organism: Homo sapiens.

- U1 snRNP activates or gives rise to (+) U1 snRNP/pre-mRNA
- U4 snRNP/U5 snRNP/U6 snRNP is a complex of U6 snRNP, U5 snRNP, U4 snRNP
- pre-mRNA activates or gives rise to (+) U1 snRNP/pre-mRNA
- U1 snRNP/U2 snRNP/pre-mRNA is a complex of U2AF1, U2AF2, SFRS2, U2 snRNP, U1 snRNP/pre-mRNA
- U1 snRNP/U2 snRNP/U4 snRNP/U5 snRNP/U6 snRNP/pre-mRNA is a complex of U4 snRNP/U5 snRNP/U6 snRNP, U1 snRNP/U2 snRNP/pre-mRNA
- U1 snRNP/U2 snRNP/U4 snRNP/U5 snRNP/U6 snRNP/pre-mRNA promotes (+) mRNA splicing (process)

Genes (3): SRSF2, U2AF1, U2AF2